Olfr345 (MGI:MGI:3030179)
Organism: Mus musculus
Type: Gene Ontology causal activity model

Annotated activities:
- Or1j16 acts causally upstream of or within G protein-coupled receptor signaling pathway [PMID 14611657]
- Or1j16 acts causally upstream of or within sensory perception of smell [PMID 14611657]
- Or1j16 has olfactory receptor activity [PMID 14611657]
Other statements:
- Or1j16 (located in membrane) [PMID 14611657]